Capsule polysaccharide biosynthesis in Campylobacter jejuni

Class: Capsule biogenesis

Member: UDP-N-acetyl-D-mannosamine dehydrogenase, gene HS11.16, UniProt A0A0U3AB61, EC 1.1.1.336
  UDP-N-acetyl-alpha-D-mannosamine + 2 NAD(+) + H2O => UDP-N-acetyl-alpha-D-mannosaminouronate + 2 NADH + 3 H(+) [RHEA:25780] PMID:38382015
  Evidence for the pathway: experimental (PMID:38382015)
Member: UDP-N-acetylglucosamine 2-epimerase, gene HS11.17, UniProt A0A0U3CEN8, EC 5.1.3.14
  UDP-N-acetyl-alpha-D-glucosamine => UDP-N-acetyl-alpha-D-mannosamine [RHEA:17213] PMID:38382015
  Function: Non-hydrolyzing C2-epimerase involved in the biosynthesis of capsular polysaccharides (PubMed:38382015). Catalyzes the C2 epimerization of UDP-N-acetylglucosamine (UDP-GlcNAc) to form UDP-N-acetylmannosamine (UDP-ManNAc) (PubMed:38382015).
  Evidence for the pathway: experimental (PMID:38382015)
Member: CDP-6-D-glucitol synthase, gene HS5.17, UniProt A0A0U3AP28, EC 1.1.1.-
  CDP-6-keto-D-fructose + NADPH + H(+) => CDP-6-D-glucitol + NADP(+) [RHEA:79535] PMID:38386885
  Function: NADP-dependent oxidoreductase involved in the biosynthesis of capsular polysaccharides (PubMed:38386885). Catalyzes the reduction of CDP-6-D-fructose with NADPH to generate CDP-6-D-glucitol (PubMed:38386885).
  Evidence for the pathway: experimental (PMID:38386885)
Member: D-fructose-6-phosphate cytidylyltransferase, gene HS5.18, UniProt A0A0Q3NN41, EC 2.7.7.-
  keto-D-fructose 6-phosphate + CTP + H(+) => CDP-6-keto-D-fructose + diphosphate [RHEA:79531] PMID:38386885
  Cofactors: Mg(2+)
  Evidence for the pathway: experimental (PMID:38386885)
